Drug: Frevecitinib (USAN/INN)
KEGG drug D12993

[Properties]
  Formula: C22H21N7O2
  Exact mass: 415.1757
  Mol weight: 415.45

[Efficacy]
  Anti-inflammatory, Janus kinase (JAK) inhibitor

[Pathways of the targets]
  Signaling pathways regulating pluripotency of stem cells (hsa04550)
  Th1 and Th2 cell differentiation (hsa04658)

[Interactions]
  DDI search

[Class]
  Anti-inflammatory
  DG01985 Disease modifying anti-rheumatic drug (DMARD)
  DG02020 JAK inhibitor

[Comment]
  Treatment of asthma and chronic obstructive pulmonary disease
